Pathways of guanidino compound synthesis
The acute effect of beta-guanidinopropionic acid versus creatine or placebo in healthy men (ABC Trial): study protocol for a randomized controlled trial. Fares A Karamat, et al. Trials. 2015;16:56. PMC4357188, F2

Pathways of guanidino compound synthesis. Legend: Guanidino compounds such as beta-guanidinopropionic acid, creatine, guanidinoacetic acid, gamma-guanidinobutyric acid, and guanidinosuccinic acid, are reported to be synthesized via transamidination of the amidino group from arginine as the major pathway, or through the urea cycle. Creatine biosynthesis involves two sequential steps catalyzed by L-arginine:glycine amidinotransferase (AGAT), and S-adenosylmethionine:guanidinoacetate N-methyltransferase (GAMT) After [-].
